microRNA 335
KEGG ortholog K17033
Symbol: MIR335

## Pathways
MicroRNAs in cancer (map05206)

## Functional classification
KEGG Orthology (KO) > Brite Hierarchies > Protein families: signaling and cellular processes > Exosome
KEGG Orthology (KO) > Brite Hierarchies > RNA family > Non-coding RNAs
Exosome > Exosomal RNA > Exosomal RNA of haemopoietic cells
Exosome > Exosomal RNA > Exosomal RNA of saliva
Exosome > Exosomal RNA > Exosomal RNA of renal carcinoma cells
Non-coding RNAs > Other eukaryotic RNA > Micro RNA

## Genes in model organisms
Homo sapiens (human): MIR335
Mus musculus (house mouse): Mir335

## References
Tome M et al. miR-335 orchestrates cell proliferation, migration and differentiation in human mesenchymal stem cells. Cell Death Differ 18:985-95 (2011) PMID:21164520
